EC 2.3.1.269: apolipoprotein N-acyltransferase (BRENDA) (part 1 of 2)
Synonyms: ALP N-acyltransferase, apolipoprotein N-acyl transferase, BCG_2070c, lnt, LntMs, NMB0713, Ppm1Tb
MetaCyc pathways: lipoprotein posttranslational modification

Protein in Escherichia coli: studied in [Buddelmeijer 2010, Gupta 1991, Vidal-Ingigliardi 2007, Narita 2011, Robichon 2005, Hillmann 2011, Gelis-Jeanvoine 2015, Noland 2017]; lnt (P23930) [Wiktor 2017, Cheng 2018, Lu 2017, Wiseman 2020, Nozeret 2019]
Natural substrates and products in Escherichia coli: a phosphoglycerolipid + an [apolipoprotein]-S-1,2-diacyl-sn-glyceryl-L-cysteine -> a 1-lyso-phosphoglycerolipid + a [lipoprotein]-N-acyl-S-1,2-diacyl-sn-glyceryl-L-cysteine [Buddelmeijer 2010, Gupta 1991, Vidal-Ingigliardi 2007, Narita 2011, Robichon 2005, Gelis-Jeanvoine 2015, Cheng 2018, Lu 2017, Wiseman 2020, Nozeret 2019]; 1-palmitoyl-2-vaccenoyl-sn-glycero-3-phosphoethanolamine + an [apolipoprotein]-S-1,2-diacyl-sn-glyceryl-L-cysteine -> ? + a [lipoprotein]-N-acyl-S-1,2-diacyl-sn-glyceryl-L-cysteine [Hillmann 2011]; phosphatidylethanolamine + [apolipoprotein]-S-1,2-diacyl-sn-glyceryl-L-cysteine -> 1-lyso-phosphatidylethanolamine + [lipoprotein]-N-acyl-S-1,2-diacyl-sn-glyceryl-L-cysteine [Cheng 2018]; in vivo activity assay is performed using Para-lntEc Escherichia coli strain PAP8504 [Lu 2017]
Substrates and products in Escherichia coli: a phosphoglycerolipid + [apolipoprotein Lpp]-S-1,2-diacyl-sn-glyceryl-L-cysteine -> a 1-lyso-phosphoglycerolipid + [lipoprotein Lpp]-N-acyl-S-1,2-diacyl-sn-glyceryl-L-cysteine [Vidal-Ingigliardi 2007, Narita 2011, Robichon 2005, Hillmann 2011]; a phosphoglycerolipid + [apolipoprotein LolC]-S-1,2-diacyl-sn-glyceryl-L-cysteine -> a 1-lyso-phosphoglycerolipid + [lipoprotein LolC]-N-acyl-S-1,2-diacyl-sn-glyceryl-L-cysteine [Narita 2011]; a phosphoglycerolipid + [apolipoprotein LolE]-S-1,2-diacyl-sn-glyceryl-L-cysteine -> a 1-lyso-phosphoglycerolipid + [lipoprotein LolE]-N-acyl-S-1,2-diacyl-sn-glyceryl-L-cysteine [Narita 2011]; a phosphoglycerolipid + [apolipoprotein OmpA]-S-1,2-diacyl-sn-glyceryl-L-cysteine -> a 1-lyso-phosphoglycerolipid + [lipoprotein OmpA]-N-acyl-S-1,2-diacyl-sn-glyceryl-L-cysteine [Narita 2011]; a phosphoglycerolipid + [apolipoprotein Pal]-S-1,2-diacyl-sn-glyceryl-L-cysteine -> a 1-lyso-phosphoglycerolipid + [lipoprotein Pal]-N-acyl-S-1,2-diacyl-sn-glyceryl-L-cysteine [Narita 2011]; a phosphoglycerolipid + [apolipoprotein MalE]-S-1,2-diacyl-sn-glyceryl-L-cysteine -> a 1-lyso-phosphoglycerolipid + [lipoprotein MalE]-N-acyl-S-1,2-diacyl-sn-glyceryl-L-cysteine [Robichon 2005]; a phosphoglycerolipid + [apolipoprotein NlpD]-S-1,2-diacyl-sn-glyceryl-L-cysteine -> a 1-lyso-phosphoglycerolipid + [lipoprotein NlpD]-N-acyl-S-1,2-diacyl-sn-glyceryl-L-cysteine [Robichon 2005]; phosphatidylethanolamine+ [apolipeptide FSL-1]-S-1,2-diacyl-sn-glyceryl-L-cysteine -> ? [Hillmann 2011]; phosphatidylethanolamine + [apolipoprotein FSL-1]-S-1,2-diacyl-sn-glyceryl-L-cysteine -> 1-lyso-phosphatidylethanolamine + [lipoprotein FSL-1]-N-acyl-S-1,2-diacyl-sn-glyceryl-L-cysteine [Wiktor 2017]; 1-palmitoyl-2-oleoyl-sn-glycero-3-phosphoethanolamine + [apolipoprotein Pal]-S-1,2-diacyl-sn-glyceryl-L-cysteine -> 1-lyso-2-oleoyl-sn-glycero-3-phosphoethanolamine + [lipoprotein Pal]-N-palmitoyl-S-1,2-diacyl-sn-glyceryl-L-cysteine [Noland 2017]; a phosphoglycerolipid + an [apolipoprotein]-S-1,2-diacyl-sn-glyceryl-L-cysteine -> a 1-lyso-phosphoglycerolipid + a [lipoprotein]-N-acyl-S-1,2-diacyl-sn-glyceryl-L-cysteine (Lnt can use all available phospholipids such as phosphatidylglycerol (PG), phosphatidylethanolamine (PE), and cardiolipin (CL) as acyl donors. The preferred substrate is PE) [Wiseman 2020]; cardiolipin + [apolipoprotein]-S-1,2-diacyl-sn-glyceryl-L-cysteine -> 1-lyso-cardiolipin + [lipoprotein]-N-acyl-S-1,2-diacyl-sn-glyceryl-L-cysteine [Wiseman 2020]
Substrates and products in Escherichia coli: the short loop containing W237 might help to locally stabilize the N-terminal tail from the opposite side to allow transfer of the palmitoylate from the C387 to the apolipoprotein to produce the final mature lipoprotein [Wiseman 2020]; phosphatidylethanolamine + [apolipoprotein]-S-1,2-diacyl-sn-glyceryl-L-cysteine -> 1-lyso-phosphatidylethanolamine + [lipoprotein]-N-acyl-S-1,2-diacyl-sn-glyceryl-L-cysteine [Wiseman 2020]; phosphatidylglycerol + [apolipoprotein]-S-1,2-diacyl-sn-glyceryl-L-cysteine -> 1-lyso-phosphatidylglycerol + [lipoprotein]-N-acyl-S-1,2-diacyl-sn-glyceryl-L-cysteine [Wiseman 2020]; 1-alkyne-2-acyl-phosphatidylethanolamine + [FSL-1 apolipopeptide]-S-1,2-diacyl-sn-glyceryl-L-cysteine -> 1-lyso-2-acyl-phosphatidylethanolamine + [FSL-1 lipopeptide]-N-alkyne-S-1,2-diacyl-sn-glyceryl-L-cysteine [Nozeret 2019]; 1-palmitoyl alkyne-2-oleoyl-sn-glycero-3-phosphatidylethanolamine + [FSL-1 apolipopeptide]-S-1,2-diacyl-sn-glyceryl-L-cysteine -> 1-lyso-2-oleoyl-sn-glycero-3-phosphatidylethanolamine + [FSL-1 lipopeptide]-N-palmitoyl alkyne-S-1,2-diacyl-sn-glyceryl-L-cysteine [Nozeret 2019]; enzyme Lnt uses apolipoprotein (S-diacylglyceryl protein) as protein substrate in the reaction. Lnt catalyzes a two-step reaction via a ping-pong mechanism, whereby in the first step, a stable thioester acyl-enzyme intermediate is formed upon hydrolysis of phospholipid. 1-Palmitoyl-2-oleoyl-sn-glycero-3-phosphatidylethanolamine (POPE) is the preferred substrate for Lnt. When the lysophospholipid by-product is released, N-acyl transfer onto apolipoprotein occurs in the second step of the reaction. The enzyme is unable to catalyze the N-acyl transferase reaction in the presence of POPE and no effect is observed with PE-biotin. Various FSL-1 peptide substrates are N-acylated by Lnt in vitro. N-acyltransferase activity of Lnt is monitored as a shift in migration of the lipopeptide FSL-1 conjugated either with biotin or fluorescein, and detection of Lnt activity by fluorescence spectroscopy, method evaluation and optimization, overview [Nozeret 2019]
Activators (+) in Escherichia coli: cardiolipin [Gupta 1991]; phosphatidylethanolamine [Gupta 1991]; phosphatidylglycerol [Gupta 1991]; Triton X-100 (required for enzyme activity) [Gupta 1991]
Inhibitors (-) in Escherichia coli: CHAPS [Gupta 1991]; deoxycholate [Gupta 1991]; ethanol [Gupta 1991]; nikkol [Gupta 1991]; octylglucoside [Gupta 1991]; Sarkosyl [Gupta 1991]; SDS [Gupta 1991]
Function in Escherichia coli: malfunction (depletion of apolipoprotein N-acyltransferase causes mislocalization of outer membrane lipoproteins in Escherichia coli) [Robichon 2005]; physiological function (the enzyme required for in vitro and in vivo growth) [Noland 2017]; evolution (apolipoprotein N-acyltransferase Lnt is Lnt is a reverse amidase and belongs to the nitrilase superfamily. Nitrilases generally require the Glu/Lys/Cys catalytic triad's conformation, also found in Lnt, and have a conserved alphabetabetaalpha sandwich fold. First, the intermediate is formed by the nucleophilic attack on the sn-1-glycerophospholipid's carbonyl (in phosphatidylethanolamine (PE), preferentially). Second, the intermediate (acyl-Lnt) undergoes a nucleophilic attack by the alpha-amino group of the protein substrate generating the triacylated lipoprotein) [Cheng 2018]; metabolism (three membrane proteins are involved in processing precursors of lipoproteins, in the following order: the diacylglyceryl transferase Lgt, the signal peptidase LspA, and the N-acyltransferase Lnt) [Cheng 2018]; structure-function analysis of enzyme Lnt, significance of unique features in terms of substrate's recognition and binding mechanism influenced by exclusive residues, two transmembrane helices, and a flexible loop, structure comparisons, detailed overview. In the Lnt structure, a catalytic triad (E267/K335/C387) is accessible near TMHs 3, 4 and 5, and a long and unique loop (also described as an arm, lid, etc.) containing a short helix. The Lnt full reaction occurs as a two-step ping-pong. E343 as an important and conserved residue [Cheng 2018]; physiological function (Lnt acts on apolipoproteins. It catalyzes the transfer of an acyl chain from the sn-1 position of a lipid to the N-terminal cysteine, generating a triacylated lipoprotein. In its structure, a catalytic triad (E267/K335/C387) is accessible near TMHs 3, 4 and 5, and a long and unique loop (also described as an arm, lid, etc.) containing a short helix) [Cheng 2018]; evolution (the enzyme is a member of the nitrilase superfamily which catalyses hydrolysis or condensation of carbon-nitrogen amine and nitrile bonds) [Lu 2017]; metabolism (in Gram-negative bacteria, lipid modification of proteins is catalysed in a three-step pathway. Apolipoprotein N-acyl transferase (Lnt) catalyses the third step in this pathway, whereby it transfers an acyl chain from a phospholipid to the amine group of the N-terminal cysteine residue of the apolipoprotein) [Lu 2017]
Function in Escherichia coli: catalytic mechanism two-step reaction catalysed by Lnt, catalytic residue Cys387, the transacylation reaction uses a ping-pong mechanism, structure of the active site with catalytic triad and Glu343, overview. Lnt activity depends on its affinity to the lipid substrate. The enzyme contains an exo-membrane nitrilase domain fused to a transmembrane (TM) domain. The TM domain of Lnt contains eight TM helices which form a membrane-embedded cavity with a lateral opening and a periplasmic exit. The nitrilase domain is located on the periplasmic side of the membrane, with its catalytic cavity connected to the periplasmic exit of the TM domain. An amphipathic lid loop from the nitrilase domain interacts with the periplasmic lipid leaflet, forming an interfacial entrance from the lipid bilayer to the catalytic centre for both the lipid donor and acceptor substrates. Essential Lnt residues are located within the central cavity. Molecular dynamics simulations [Lu 2017]; evolution (apolipoprotein N-acyltransferase (Lnt) belongs to the nitrilase superfamily. Nitrilases are multimeric proteins that contain a common Glu-Lys-Cys catalytic triad that hydrolyse carbon-nitrogen bonds) [Wiseman 2020]; two crystal forms of Lnt from Escherichia coli are observed. In one form a highly dynamic arm occurs that is able to restrict access to the active site as well as a covalent modification to the active site cysteine consistent with the thioester acyl-intermediate. In the second form, the enzyme crystallizes in an open conformation exposing the active site to the environment. Three unique Lnt molecules that when taken together suggest the movement of essential loops and residues are triggered by substrate binding that could control the interaction between Lnt and the incoming substrate apolipoprotein, mechanism, detailed overview. In the case of Lnt, the nitrilase domain catalyzes the attachment of a fatty acid derived from a phospholipid to the alpha-amino group of the N-terminal cysteine of the apolipoprotein creating the final mature lipoprotein. This attachment occurs via a proposed 2-step ping-pong mechanism where the first step is the acyl transfer of the phospholipid substrate to create a thioester linkage on the active site cysteine. The second step is the transfer of the acyl chain from this cysteine to the N-terminal cysteine of the apolipoprotein. This occurs at the catalytic triad of E267-K335-C387 where E267 acts as a general base to activate the nucleophile of the thiol group of C387 that can then attack the ester linkage between the acyl chain and the glycerol backbone of the phospholipid substrate to form the thioester acyl intermediate. K335 provides part of the oxyanion hole to stabilize this tetrahedral intermediate of the reaction. In the second step, with Lnt now in its thioester-acyl intermediate state, the alpha-amino group at the N-terminus of the incoming apolipoprotein attacks the thioester linkage to transfer the acyl chain to produce the final mature lipoprotein. Similar to the first step, K335 stabilizes the tetrahedral intermediate of the reaction. Docking study and molecular dynamics simulations [Wiseman 2020]
Function in Escherichia coli: physiological function (lipoproteins are important components of the cell envelope and are responsible for many essential cellular functions. They are produced by the post-translational covalent attachment of lipids that occurs via a sequential 3-step process controlled by three integral membrane enzymes. The last step of this process, unique to Gram-negative bacteria, is the N-acylation of the terminal cysteine by apolipoprotein N-acyltransferase (Lnt) to form the final mature lipoprotein) [Wiseman 2020]
Localisation in Escherichia coli: periplasm [Buddelmeijer 2010]; membrane (inner cytoplasmic membrane) [Gupta 1991]; membrane [Vidal-Ingigliardi 2007, Narita 2011, Robichon 2005, Hillmann 2011, Gelis-Jeanvoine 2015, Wiktor 2017]; membrane (integral membrane protein) [Cheng 2018, Lu 2017, Wiseman 2020, Nozeret 2019]
Variants in Escherichia coli: C387A (inactive) [Buddelmeijer 2010, Wiktor 2017]; C387S (inactive) [Buddelmeijer 2010, Gelis-Jeanvoine 2015, Noland 2017]; C387A (the mutation affects the N-acylation activity of the enzyme) [Vidal-Ingigliardi 2007]; E267A (the mutation affects the N-acylation activity of the enzyme) [Vidal-Ingigliardi 2007]; E343A (the mutation affects the N-acylation activity of the enzyme) [Vidal-Ingigliardi 2007]; E389A (the mutation affects the N-acylation activity of the enzyme) [Vidal-Ingigliardi 2007]; K335A (the mutation affects the N-acylation activity of the enzyme) [Vidal-Ingigliardi 2007]; W148A (the mutation does not affect the N-acylation activity of the enzyme) [Vidal-Ingigliardi 2007]; W237A (the mutation affects the N-acylation activity of the enzyme) [Vidal-Ingigliardi 2007]; Y388A (the mutation affects the N-acylation activity of the enzyme) [Vidal-Ingigliardi 2007]; F358V (inactive) [Gelis-Jeanvoine 2015]; L392H (the mutation results in functional enzyme) [Gelis-Jeanvoine 2015]; N244I (the mutation results in functional enzyme) [Gelis-Jeanvoine 2015]; P147L (inactive) [Gelis-Jeanvoine 2015]; P353S (the mutation results in functional enzyme) [Gelis-Jeanvoine 2015]; T481R (inactive) [Gelis-Jeanvoine 2015]; Y406C (the mutation results in functional enzyme) [Gelis-Jeanvoine 2015]; W237A (inactive) [Noland 2017]; C23A/C62A (site-directed mutagenesis) [Lu 2017]; E389A (site-directed mutagenesis, a Nit domain residue, the mutant cannot complement enzyme-deficient mutant DELTAlnt cells) [Lu 2017]; F416A (site-directed mutagenesis, a Nit domain residue, the mutant cannot complement enzyme-deficient mutant DELTAlnt cells) [Lu 2017]; G145A (site-directed mutagenesis, G145 is located in a highly conserved region C-terminal to TM5, the mutant cannot complement enzyme-deficient mutant DELTAlnt cells) [Lu 2017]; G342A (site-directed mutagenesis, a Nit domain residue, the mutant cannot complement enzyme-deficient mutant DELTAlnt cells) [Lu 2017]; generation of a DELTAlnt knockout strain, complementation by expression of the wild-type Lnt enzyme [Lu 2017]; R352A (site-directed mutagenesis, a Nit domain residue, the mutant cannot complement enzyme-deficient mutant DELTAlnt cells) [Lu 2017]; V339A (site-directed mutagenesis, a Nit domain residue, the mutant cannot complement enzyme-deficient mutant DELTAlnt cells) [Lu 2017]; Y388A (site-directed mutagenesis, a Nit domain residue, the mutant cannot complement enzyme-deficient mutant DELTAlnt cells) [Lu 2017]
Variants in Escherichia coli: C387S (site-directed mutagenesis, the mutant catalyzes the 1st step of the N-acyl transfer reaction and forms a oxygen-ester acyl intermediate but is unable to transfer the acyl group onto apolipoprotein) [Nozeret 2019]; K335A (site-directed mutagenesis, inactive mutant) [Nozeret 2019]
Subunits in Escherichia coli: x * 48000, SDS-PAGE [Vidal-Ingigliardi 2007]; x * 50000, SDS-PAGE [Hillmann 2011]; the enzyme contains an exo-membrane nitrilase domain fused to a transmembrane (TM) domain. The TM domain of Lnt contains eight TM helices which form a membrane-embedded cavity with a lateral opening and a periplasmic exit. The nitrilase domain is located on the periplasmic side of the membrane, with its catalytic cavity connected to the periplasmic exit of the TM domain. An amphipathic lid loop from the nitrilase domain interacts with the periplasmic lipid leaflet, forming an interfacial entrance from the lipid bilayer to the catalytic centre for both the lipid donor and acceptor substrates. Crystal structure analysis, overview [Lu 2017]
pH optimum in Escherichia coli: 6.5-7.4 [Gupta 1991]; 6 (assay at, alkylation activity) [Lu 2017]; 7.5 (assay at, transacylation activity) [Lu 2017]; 7.2 (assay at) [Nozeret 2019]
Temperature optimum in Escherichia coli: 25 °C (assay at, alkylation activity) [Lu 2017]; 37 °C (assay at, transacylation activity) [Lu 2017]; 37 °C (assay at) [Nozeret 2019]
Crystal structure in Escherichia coli: using 8% (w/v) 2-methyl-2,4-pentanediol, 0.1 M MES pH 6.0 and 0.4 M ammonium citrate [Wiktor 2017]; vapor diffusion method, using 50 mM ADA, pH 6.5, and 24% (w/v) PEG 400 [Noland 2017]; purified recombinant wild-type and selenomethionine-labeled enzymes, hanging drop vapor diffusion method, 12 mg/ml protein from 50 mM Tris-HCl, pH 7.5, and 26% v/v PEG 550 MME supplemented with two detergents, n-heptyl-beta-D-thioglucopyranoside and CHAPSO, 16°C, X-ray diffraction structure determination and analysis at 2.59 and 3.60 A resolution, respectively [Lu 2017]; purified recombinant C-terminally His8-tagged enzyme, 15 mg/ml protein in 25 mM Tris, pH 8.0, 100 mM NaCl, 5% glycerol, 0.5 mM TCEP, and 0.02% DDM, is mixed with 25% PEG 2000 MME, 100 mM Na cacodylate, pH 6.4, and 40 mM MgCl2 with a drop ratio of 1:1.75 protein:precipitate, 18°C, 2 weeks. For the N-terminally cleaved detagged enzyme, 36% PEG 200, 400 mM ammonium phosphate dibasic, and 100 mM HEPES, pH 7.2, at 10°C for 3 weeks, are used. X-ray diffraction structure determination and analysis at 3.1-3.5 A resolution, modeling [Wiseman 2020]
Cloning in Escherichia coli: expressed in Escherichia coli C41(DE3) cells [Wiktor 2017]; gene lnt, recombinant expression of His-tagged wild-type enzyme in Escherichia coli strain C41(DE3), the His-tagged selenomethionine (Se-Met) labeled Lnt is expressed in Escherichia coli methionine-auxotrophy strain B834 (DE3), recombinant expression of enzyme point mutants in Escherichia coli DELTAlnt knockout strain for complementation studies [Lu 2017]; gene lnt, recombinant expression of C-terminally His8-tagged enzyme in Escherichia coli strain C41(DE3) [Wiseman 2020]; gene lnt, recombinant overexpression of Strep-tagged wild-type and mutant enzymes in Escherichia coli [Nozeret 2019]
Purification in Escherichia coli: Strep-Tactin column chromatography [Hillmann 2011]; Ni-NTA column chromatography and Superdex 200 gel filtration [Wiktor 2017]; recombinant His-tagged wild-type enzyme from Escherichia coli strain C41(DE3) and His-tagged Se-Met-labeled Lnt from Escherichia coli strain B834 (DE3), both by nickel affinity chromatography, desalting gel filtration, ion exchange chromatography, and ultrafiltration and gel filtration [Lu 2017]; recombinant His8-tagged enzyme from Escherichia coli strain C41(DE3) membrane fraction by nickel affinity chromatography, ultrafiltration, gel filtration, and again ultrafiltration [Wiseman 2020]; recombinant Strep-tagged wild-type and mutant enzymes from Escherichia coli by affinity chromatography and gel filtration [Nozeret 2019]
Names used in Escherichia coli: lnt [Buddelmeijer 2010, Gupta 1991, Vidal-Ingigliardi 2007, Narita 2011, Robichon 2005, Hillmann 2011, Gelis-Jeanvoine 2015, Wiktor 2017, Noland 2017, Cheng 2018, Lu 2017, Wiseman 2020, Nozeret 2019]; ALP N-acyltransferase [Gupta 1991]; apolipoprotein N-acyl transferase [Vidal-Ingigliardi 2007]

Protein in Acinetobacter baylyi: lnt (Q6FF00) [Gwin 2018]
Natural substrates and products in Acinetobacter baylyi: a phosphoglycerolipid + an [apolipoprotein]-S-1,2-diacyl-sn-glyceryl-L-cysteine -> a 1-lyso-phosphoglycerolipid + a [lipoprotein]-N-acyl-S-1,2-diacyl-sn-glyceryl-L-cysteine [Gwin 2018]
Function in Acinetobacter baylyi: malfunction (Acinetobacter species can tolerate a complete loss-of-function mutation in gene lnt. Absence of a fully functional Lnt impairs modification of lipoproteins, increases outer membrane permeability and susceptibility to antibiotics, and alters normal cellular morphology. In addition, loss of lnt triggers a global transcriptional response to this added cellular stress. Without Lnt, the bacterial cell envelope becomes more permeable and modification of outer membrane lipoproteins is impaired. Cells of the lnt mutant have structural defects. The genome expression profile of Acinetobacter baylyi changes in response to lnt mutation. Phenotypes, overview) [Gwin 2018]; metabolism (genome expression profile of Acinetobacter baylyi changes in response to gene lnt mutation, overview) [Gwin 2018]; physiological function (proper acylation of outer membrane lipoprotein BamD requires enzyme Lnt in Acinetobacter baylyi. Lnt is required for full maturation of outer membrane lipoprotein BamD) [Gwin 2018]
Variants in Acinetobacter baylyi: generation of loss-of-function mutants of Lnt, phenotypes, overview [Gwin 2018]
pH optimum in Acinetobacter baylyi: 7.2 (assay at) [Gwin 2018]
Temperature optimum in Acinetobacter baylyi: 37 °C (assay at) [Gwin 2018]
Names used in Acinetobacter baylyi: lnt [Gwin 2018]

Protein in Acinetobacter baumannii: A0A090B6R9 [Gwin 2018]
Natural substrates and products in Acinetobacter baumannii: a phosphoglycerolipid + an [apolipoprotein]-S-1,2-diacyl-sn-glyceryl-L-cysteine -> a 1-lyso-phosphoglycerolipid + a [lipoprotein]-N-acyl-S-1,2-diacyl-sn-glyceryl-L-cysteine [Gwin 2018]
Function in Acinetobacter baumannii: malfunction (Acinetobacter species can tolerate a complete loss-of-function mutation in gene lnt. Absence of a fully functional Lnt impairs modification of lipoproteins, increases outer membrane permeability and susceptibility to antibiotics, and alters normal cellular morphology. In addition, loss of lnt triggers a global transcriptional response to this added cellular stress. Without Lnt, the bacterial cell envelope becomes more permeable and modification of outer membrane lipoproteins is impaired. Phenotypes, overview) [Gwin 2018]
Variants in Acinetobacter baumannii: generation of loss-of-function mutants of Lnt, i.e. lnt153::T26, phenotypes, overview [Gwin 2018]
pH optimum in Acinetobacter baumannii: 7.2 (assay at) [Gwin 2018]
Temperature optimum in Acinetobacter baumannii: 37 °C (assay at) [Gwin 2018]
Names used in Acinetobacter baumannii: ALP N-acyltransferase (UniProt) [Gwin 2018]; lnt [Gwin 2018]

Protein in Neisseria meningitidis: studied in [da Silva 2017]
Natural substrates and products in Neisseria meningitidis: a phosphoglycerolipid + an [apolipoprotein]-S-1,2-diacyl-sn-glyceryl-L-cysteine -> a 1-lyso-phosphoglycerolipid + a [lipoprotein]-N-acyl-S-1,2-diacyl-sn-glyceryl-L-cysteine [da Silva 2017]
Substrates and products in Neisseria meningitidis: a phosphoglycerolipid + [factor H binding protein]-S-1,2-diacyl-sn-glyceryl-L-cysteine -> ? [da Silva 2017]
Localisation in Neisseria meningitidis: membrane (an integral membrane protein) [da Silva 2017]
Names used in Neisseria meningitidis: apolipoprotein N-acyl transferase [da Silva 2017]; lnt [da Silva 2017]; NMB0713 [da Silva 2017]

Protein in Pseudomonas aeruginosa: lnt (Q9ZI86) [Wiktor 2017]
Substrates and products in Pseudomonas aeruginosa: phosphatidylethanolamine + [apolipoprotein FSL-1]-S-1,2-diacyl-sn-glyceryl-L-cysteine -> 1-lyso-phosphatidylethanolamine + [lipoprotein FSL-1]-N-acyl-S-1,2-diacyl-sn-glyceryl-L-cysteine [Wiktor 2017]
Localisation in Pseudomonas aeruginosa: membrane [Wiktor 2017]
Crystal structure in Pseudomonas aeruginosa: using 30% (w/v) PEG-500 DME, 0.1 M sodium citrate pH 5.0 and 0.1 M sodium acetate [Wiktor 2017]
Cloning in Pseudomonas aeruginosa: expressed in Escherichia coli C41(DE3) cells [Wiktor 2017]
Purification in Pseudomonas aeruginosa: Ni-NTA column chromatography and Superdex 200 gel filtration [Wiktor 2017]
Names used in Pseudomonas aeruginosa: lnt [Wiktor 2017]

Protein in Salmonella enterica subsp. enterica serovar Typhimurium: studied in [Gupta 1993]
Natural substrates and products in Salmonella enterica subsp. enterica serovar Typhimurium: a phosphoglycerolipid + an [apolipoprotein]-S-1,2-diacyl-sn-glyceryl-L-cysteine -> a 1-lyso-phosphoglycerolipid + a [lipoprotein]-N-acyl-S-1,2-diacyl-sn-glyceryl-L-cysteine [Gupta 1993]
Metals and ions in Salmonella enterica subsp. enterica serovar Typhimurium: Cu2+ (2 mM Cu2+ does not affect enzyme activity in the wild type strain. Cu2+ (0.1-0.25 mM) causes an accumulation of apolipoprotein in the SE5312 mutant at 30°C) [Gupta 1993]
Function in Salmonella enterica subsp. enterica serovar Typhimurium: physiological function (the enzyme is essential for the growth and viability of Salmonella typhimurium) [Gupta 1993]
Names used in Salmonella enterica subsp. enterica serovar Typhimurium: ALP N-acyltransferase [Gupta 1993]; lnt [Gupta 1993]

Protein in Mycobacterium tuberculosis: studied in [Tschumi 2009]
Substrates and products in Mycobacterium tuberculosis: a phosphoglycerolipid + [apolipoprotein Lppx]-S-1,2-diacyl-sn-glyceryl-L-cysteine -> a 1-lyso-phosphoglycerolipid + [lipoprotein Lppx]-N-acyl-S-1,2-diacyl-sn-glyceryl-L-cysteine [Tschumi 2009]; the substrate for N-acylation is a C16 fatty acid, whereas the two fatty acids of the diacylglycerol residue are identified as C16 and C19:0 fatty acid, the latter most likely tuberculostearic acid [Tschumi 2009]
Cloning in Mycobacterium tuberculosis: expressed in Mycobacterium smegmatis [Tschumi 2009]
Names used in Mycobacterium tuberculosis: LntMs [Tschumi 2009]; Ppm1Tb [Tschumi 2009]

Protein in Mycobacterium tuberculosis variant bovis: lnt (A0A0H3M5A8) [Bruelle 2013]
Natural substrates and products in Mycobacterium tuberculosis variant bovis: a phosphoglycerolipid + an [apolipoprotein]-S-1,2-diacyl-sn-glyceryl-L-cysteine -> a 1-lyso-phosphoglycerolipid + a [lipoprotein]-N-acyl-S-1,2-diacyl-sn-glyceryl-L-cysteine [Bruelle 2013]
Names used in Mycobacterium tuberculosis variant bovis: BCG_2070c [Bruelle 2013]; lnt [Bruelle 2013]

Protein in Neisseria meningitidis MC58: studied in [da Silva 2017]
Natural substrates and products in Neisseria meningitidis MC58: a phosphoglycerolipid + an [apolipoprotein]-S-1,2-diacyl-sn-glyceryl-L-cysteine -> a 1-lyso-phosphoglycerolipid + a [lipoprotein]-N-acyl-S-1,2-diacyl-sn-glyceryl-L-cysteine [da Silva 2017]
Substrates and products in Neisseria meningitidis MC58: a phosphoglycerolipid + [factor H binding protein]-S-1,2-diacyl-sn-glyceryl-L-cysteine -> ? [da Silva 2017]

Protein in Mycobacterium tuberculosis Rv2051c: studied in [Tschumi 2009]
Substrates and products in Mycobacterium tuberculosis Rv2051c: a phosphoglycerolipid + [apolipoprotein Lppx]-S-1,2-diacyl-sn-glyceryl-L-cysteine -> a 1-lyso-phosphoglycerolipid + [lipoprotein Lppx]-N-acyl-S-1,2-diacyl-sn-glyceryl-L-cysteine [Tschumi 2009]; the substrate for N-acylation is a C16 fatty acid, whereas the two fatty acids of the diacylglycerol residue are identified as C16 and C19:0 fatty acid, the latter most likely tuberculostearic acid [Tschumi 2009]

References:
[Buddelmeijer 2010] Buddelmeijer, N.; Young, R. The essential Escherichia coli apolipoprotein N-acyltransferase (Lnt) exists as an extracytoplasmic thioester acyl-enzyme intermediate (2010), Biochemistry, 49, 341-346 .
[Bruelle 2013] Bruelle, J.K.; Tschumi, A.; Sander, P. Lipoproteins of slow-growing Mycobacteria carry three fatty acids and are N-acylated by apolipoprotein N-acyltransferase BCG_2070c (2013), BMC Microbiol., 13, 223 .
[da Silva 2017] da Silva, R.; Churchward, C.; Karlyshev, A.; Eleftheriadou, O.; Snabaitis, A.; Longman, M.; Ryan, A.; Griffin, R. The role of apolipoprotein N-acyl transferase, Lnt, in the lipidation of factor H binding protein of Neisseria meningitidis strain MC58 and its potential as a drug target (2017), Br. J. Pharmacol., 174, 2247-2260 .
[Gupta 1991] Gupta, S.; Wu, H. Identification and subcellular localization of apolipoprotein N-acyltransferase in Escherichia coli (1991), FEMS Microbiol. Lett., 78, 37-41 .
[Vidal-Ingigliardi 2007] Vidal-Ingigliardi, D.; Lewenza, S.; Buddelmeijer, N. Identification of essential residues in apolipoprotein N-acyl transferase, a member of the CN hydrolase family (2007), J. Bacteriol., 189, 4456-4464 .
[Narita 2011] Narita, S.; Tokuda, H. Overexpression of LolCDE allows deletion of the Escherichia coli gene encoding apolipoprotein N-acyltransferase (2011), J. Bacteriol., 193, 4832-4840 .
[Gupta 1993] Gupta, S.D.; Gan, K.; Schmid, M.B.; Wu, H.C. Characterization of a temperature-sensitive mutant of Salmonella typhimurium defective in apolipoprotein N-acyltransferase (1993), J. Biol. Chem., 268, 16551-16556 .
[Robichon 2005] Robichon, C.; Vidal-Ingigliardi, D.; Pugsley, A.P. Depletion of apolipoprotein N-acyltransferase causes mislocalization of outer membrane lipoproteins in Escherichia coli (2005), J. Biol. Chem., 280, 974-983 .
[Tschumi 2009] Tschumi, A.; Nai, C.; Auchli, Y.; Hunziker, P.; Gehrig, P.; Keller, P.; Grau, T.; Sander, P. Identification of apolipoprotein N-acyltransferase (Lnt) in mycobacteria (2009), J. Biol. Chem., 284, 27146-27156 .
[Hillmann 2011] Hillmann, F.; Argentini, M.; Buddelmeijer, N. Kinetics and phospholipid specificity of apolipoprotein N-acyltransferase (2011), J. Biol. Chem., 286, 27936-27946 .
[Gelis-Jeanvoine 2015] Gelis-Jeanvoine, S.; Lory, S.; Oberto, J.; Buddelmeijer, N. Residues located on membrane-embedded flexible loops are essential for the second step of the apolipoprotein N-acyltransferase reaction (2015), Mol. Microbiol., 95, 692-705 .
[Wiktor 2017] Wiktor, M.; Weichert, D.; Howe, N.; Huang, C.Y.; Olieric, V.; Boland, C.; Bailey, J.; Vogeley, L.; Stansfeld, P.J.; Buddelmeijer, N.; Wang, M.; Caffrey, M. Structural insights into the mechanism of the membrane integral N-acyltransferase step in bacterial lipoprotein synthesis (2017), Nat. Commun., 8, 15952 .
[Noland 2017] Noland, C.L.; Kattke, M.D.; Diao, J.; Gloor, S.L.; Pantua, H.; Reichelt, M.; Katakam, A.K.; Yan, D.; Kang, J.; Zilberleyb, I.; Xu, M.; Kapadia, S.B.; Murray, J.M. Structural insights into lipoprotein N-acylation by Escherichia coli apolipoprotein N-acyltransferase (2017), Proc. Natl. Acad. Sci. USA, 114, E6044-E6053 .
[Cheng 2018] Cheng, W.; Doyle, D.A.; El Arnaout, T. The N-acyltransferase Lnt structure-function insights from recent simultaneous studies (2018), Int. J. Biol. Macromol., 117, 870-877 .
[Gwin 2018] Gwin, C.M.; Prakash, N.; Christian Belisario, J.; Haider, L.; Rosen, M.L.; Martinez, L.R.; Rigel, N.W. The apolipoprotein N-acyl transferase Lnt is dispensable for growth in Acinetobacter species (2018), Microbiology, 164, 1547-1556 .
[Lu 2017] Lu, G.; Xu, Y.; Zhang, K.; Xiong, Y.; Li, H.; Cui, L.; Wang, X.; Lou, J.; Zhai, Y.; Sun, F.; Zhang, X.C. Crystal structure of E. coli apolipoprotein N-acyl transferase (2017), Nat. Commun., 8, 15948 .
[Wiseman 2020] Wiseman, B.; Hoegbom, M. Conformational changes in Apolipoprotein N-acyltransferase (Lnt) (2020), Sci. Rep., 10, 639 .
[Nozeret 2019] Nozeret, K.; Boucharlat, A.; Agou, F.; Buddelmeijer, N. A sensitive fluorescence-based assay to monitor enzymatic activity of the essential integral membrane protein apolipoprotein N-acyltransferase (Lnt) (2019), Sci. Rep., 9, 15978 .